Causal activity model. Organism: Homo sapiens.

1. receptor ligand activity, enabled by EFNA5 [direct assay: PMID 7748564]
   input: EPHA5 [PMID 7748564]
   occurs in: plasma membrane (part of type B pancreatic cell) [GO_REF:0000024]
   part of: ephrin receptor signaling pathway [GO_REF:0000024]
   directly positively regulates (+) step 2 (EPHA5 ephrin receptor activity) [direct assay: PMID 7748564]

2. ephrin receptor activity, enabled by EPHA5 [direct assay: PMID 7748564]
   occurs in: plasma membrane (part of type B pancreatic cell) [GO_REF:0000024]
   part of: ephrin receptor signaling pathway (part of negative regulation of insulin secretion involved in cellular response to glucose stimulus) [GO_REF:0000024]
   indirectly negatively regulates (-) step 3 (RAC1 G protein activity) [direct assay: PMID 7748564]

3. G protein activity, enabled by RAC1 [sequence similarity: PMID 17448994]
   occurs in: cell cortex [PMID 17448994]
   part of: actin filament organization [PMID 22796473]

Gene products: EFNA5, EPHA5, RAC1

Model: EPHA5 and EFNA5 in glucose stimulated insulin secretion (Human)
Based on PubMed=17448994